Pathway figure: Beneficial effects and potential mechanisms of GK against ischemic insults
Paper: Ginkgolide K protects SH-SY5Y cells against oxygen-glucose deprivation-induced injury by inhibiting the p38 and JNK signaling pathways. Qiu Liu, et al. Mol Med Rep. 2018 Sep;18(3):3185-3192. PMC6102632, Figure 7

Caption: Schematic diagram of the beneficial effects and potential mechanisms of GK against ischemic insults. GK dose-dependently decreased OGD-induced ischemic neuronal damages, which may be mediated by downregulation of MAPK pathway, as well as suppression of pro-apoptotic proteins Bax and p53. GK, ginkgolide K; OGD, oxygen-glucose deprivation; MAPK, mitogen-activated protein kinase.
